Pathway figure: Biosynthetic pathway of steroidal saponins in P
Paper: Integrated metabolomics and proteomics analysis reveals the accumulation mechanism of bioactive components in Polygonatum odoratum
. Shuang Liang, et al. Front Plant Sci. 2024;15(NA). PMC11696735, F5
Text mining of the figure suggests these Homo sapiens genes: FDFT1, TM7SF2, DHCR24, DHCR7, EBP

Caption: The biosynthetic pathway of steroidal saponins in P. odoratum. The average expression is shown in the heatmaps. One-step reactions are represented with solid lines while dashed lines represent multi-step reactions. Circles represent the metabolites in pathways and circles filled with red color represent the metabolites that were identified and significantly accumulated. FDFT1, farnesyl-diphosphate farnesyltransferase; TM7SF2, Δ14-sterol reductase; DHCR24, Δ24-sterol reductase; DHCR7, 7-dehydrocholesterol reductase; EBP, cholestenol Δ-isomerase; CAS1, cycloartenol synthase; 3BETAHSDD, plant 3β-hydroxysteroid-4α-carboxylate 3-dehydrogenase; TM7SF2, Δ14-sterol reductase; SMT2, 24-methylenesterol C-methyltransferase; CYPs, cytochromes P450s; UGTs, UDP-glycosyltransferases
